RHEA:42940: multisite-specific tRNA:(cytosine-C(5))-methyltransferase

Enzyme classification: EC 2.1.1.202, multisite-specific tRNA:(cytosine-C(5))-methyltransferase; EC 2.1.1.203, tRNA (cytosine(34)-C(5))-methyltransferase
Equation: cytidine(34) in tRNA precursor + S-adenosyl-L-methionine = 5-methylcytidine(34) in tRNA precursor + S-adenosyl-L-homocysteine + H(+)
Left side:
- cytidine(34) in tRNA precursor: GENERIC:10291; reactive part CMP residue (CHEBI:82748, position 34)
- S-adenosyl-L-methionine [S-adenosyl-L-methionine zwitterion]: CHEBI:59789; formula C15H23N6O5S, charge 1; SMILES C[S+](CC[C@H]([NH3+])C(=O)[O-])C[C@H]1O[C@@H](n2cnc3c(N)ncnc32)[C@H](O)[C@@H]1O
Right side:
- 5-methylcytidine(34) in tRNA precursor: GENERIC:10295; reactive part 5-methylcytidine 5'-phosphate residue (CHEBI:74483, position 34)
- S-adenosyl-L-homocysteine [S-adenosyl-L-homocysteine zwitterion]: CHEBI:57856; formula C14H20N6O5S, charge 0; SMILES Nc1ncnc2c1ncn2[C@@H]1O[C@H](CSCC[C@H]([NH3+])C(=O)[O-])[C@@H](O)[C@H]1O
- H(+) [hydron]: CHEBI:15378; formula H, charge 1; SMILES [H+]
Reaction SMILES (left to right): *O[C@H]1[C@@H](O)[C@H](N2C=CC(N)=NC2=O)O[C@@H]1COP(*)(=O)[O-].C[S+](CC[C@H]([NH3+])C(=O)[O-])C[C@H]1O[C@@H](N2C=NC3=C2N=CN=C3N)[C@H](O)[C@@H]1O>>*O[C@H]1[C@@H](O)[C@H](N2C=C(C)C(N)=NC2=O)O[C@@H]1COP(*)(=O)[O-].NC1=NC=NC2=C1N=CN2[C@@H]1O[C@H](CSCC[C@H]([NH3+])C(=O)[O-])[C@@H](O)[C@H]1O.[H+]
Status: approved, chemically balanced.
Gene Ontology function: GO:0016428 tRNA (cytidine-N5)-methyltransferase activity
Cross-references: MetaCyc RXN-11856; KEGG R00595
Specific form of: a cytidine in tRNA + S-adenosyl-L-methionine = a 5-methylcytidine in tRNA + S-adenosyl-L-homocysteine + H(+) (RHEA:61468)

Enzymes curated in Swiss-Prot (8 proteins, 8 organisms):
- Drosophila melanogaster (Fruit fly): Nsun2, tRNA (cytosine(34)-C(5))-methyltransferase (Q9W4M9; experimental; PMID:22541559)
- Homo sapiens (Human): NSUN2, RNA cytosine C(5)-methyltransferase NSUN2 (Q08J23; physiological direction left-to-right; experimental; PMID:17071714)
- Mus musculus (Mouse): Nsun2, RNA cytosine C(5)-methyltransferase NSUN2 (Q1HFZ0; physiological direction left-to-right; experimental; PMID:22885326)
- Saccharomyces cerevisiae (strain ATCC 204508 / S288c) (Baker's yeast): NCL1, Multisite-specific tRNA:(cytosine-C(5))-methyltransferase (P38205; experimental; PMID:10445884)
- Gallus gallus (Chicken): NSUN2, RNA cytosine-C(5)-methyltransferase NSUN2 (Q5ZLV4; physiological direction left-to-right; by similarity)
- Schizosaccharomyces pombe (strain 972 / ATCC 24843) (Fission yeast): trm4a, Multisite-specific tRNA:(cytosine-C(5))-methyltransferase trm4a (Q9HGQ2; physiological direction left-to-right; curator inference; PMID:30646830)
- Xenopus laevis (African clawed frog): nsun2, RNA cytosine-C(5)-methyltransferase NSUN2 (Q4V7N2; physiological direction left-to-right; by similarity)
- Xenopus tropicalis (Western clawed frog) (Silurana tropicalis): nsun2, RNA cytosine-C(5)-methyltransferase NSUN2 (Q28E61; physiological direction left-to-right; by similarity)

Literature: PMID:9207014, PMID:3537724, PMID:10445884, PMID:17475914
